TGFB signaling via TAK1 pathway: Role in kidney fibrosis
TGF-β signaling via TAK1 pathway: Role in kidney fibrosis. Mary E. Choi, et al. Semin Nephrol. ;32(3):244-252. PMC3407377, F3

TGF-β1-induced TAK1 activation triggers downstream signaling pathways such as the MKK4-JNK, or the MKK3-p38 cascade, and promotes degradation of Ik-B, which in turn lead to the activation of transcription factors ATF-2, AP-1 and NF-kB, respectively, to regulate the expression of extracellular matrix proteins, including collagens and fibronectin, and inflammatory cytokines. In addition, TGF-β1-induced Smad activation is also indispensible for TGF-β1-induced type I collagen expression through the crosstalk with TAK1-MKK3-p38 signaling axis.

Possible Homo sapiens genes, matched automatically to the figure's text: SMAD2, SMAD3, TAB1, SMAD4, ATF2
